C1y-C5x:N1a+*-*+O5x:C1x+C1x-C1x+C1x
KEGG reaction class RC00665 (atom-type changes at the reaction centre, the different atoms and the matched atoms)

Substrate-product pairs
- Cyclohexanone / Cyclohexylamine

Reactions
- Cyclohexylamine + Oxygen + H2O <=> Cyclohexanone + Hydrogen peroxide + Ammonia (R02233)

Pathways
- Caprolactam degradation (rn00930)
- Microbial metabolism in diverse environments (rn01120)
